PMID:25645018 H3f3a mouse
GO-CAM causal activity model. Organism: Mus musculus.

Activities:
1. histone kinase activity, enabled by Haspin [mutant phenotype: PMID 25645018]
   occurs in: oocyte [PMID 25645018]
   part of: protein phosphorylation [PMID 25645018]

2. activity of Haspin [mutant phenotype: PMID 25645018]
   occurs in: oocyte [PMID 25645018]
   part of: meiotic cell cycle process [PMID 25645018]

3. activity of Haspin [mutant phenotype: PMID 25645018]
   occurs in: oocyte [PMID 25645018]
   part of: chromosome organization involved in meiotic cell cycle [PMID 25645018]

4. activity of Haspin [mutant phenotype: PMID 25645018]
   occurs in: oocyte [PMID 25645018]
   part of: meiotic metaphase I [PMID 25645018]

5. activity of Birc5 [direct assay: PMID 25645018]
   occurs in: chromosome, centromeric region [PMID 25645018]
   part of: meiosis I (occurs in oocyte) [PMID 25645018]

6. activity of H3f3a [direct assay: PMID 25645018]
   occurs in: chromatin [PMID 25645018]

7. activity of H3f3a [direct assay: PMID 25645018]
   occurs in: chromosome [PMID 25645018]

8. activity of H3f3a [direct assay: PMID 25645018]
   occurs in: chromosome, centromeric region [PMID 25645018]

9. activity of H3f3a [direct assay: PMID 25645018]
   part of: oocyte maturation [PMID 25645018]

10. activity of Haspin [mutant phenotype: PMID 25645018]
   part of: gene expression (input Birc5) [PMID 25645018]

11. activity of Haspin [mutant phenotype: PMID 25645018]
   part of: homologous chromosome segregation (occurs in oocyte) [PMID 25645018]
Other statements:
- H3f3a (part of inner kinetochore) [direct assay: PMID 25645018]

Gene products: Birc5, H3f3a, Haspin